Automatic matches of the figure's words to Homo sapiens gene names (unchecked): LOX, CCND1, TAM

Caption: Copper addiction of cancer cells could prevent the pro-inflammatory phenotype of macrophages. The increased copper flow via CTR1 is followed by loading onto the copper chaperone ATOX1, which acts as a copper-dependent transcription factor promoting cyclin D1 expression and cell replication. Since copper is essential for the activity of proteins, like cytochrome c oxidase (Cox), involved in the mitochondrial electron transport chain, mitochondria rely on the phosphate carrier SLC25A3 (PTP) for its uptake. Copper not only binds to proteins directly involved in cancer progression, such as MEK1, but also indirectly modulates their expression or activation. Copper inhibits prolyl hydroxylase thus stabilizing HIF-1α and increasing the transcription of several angiogenic genes (e.g., ceruloplasmin and VEGF) and genes involved in the epithelial to mesenchymal transition (e.g., LOX). Copper is essential for sustaining the pro-inflammatory phenotype of macrophages; indeed, as a component of the SOD enzyme which catalyzes the production of H2O2 from superoxide, it contributes to the ROS-dependent killing capacity of macrophages. The removal of copper from microenvironment by cancer cells might drive the polarization of TAMs toward a pro-tumoral M2-like phenotype. In parts the figures are based on speculations and have been prepared by assembling in-house built cellular metabolic pathway outlines with a modified and adapted version of BioRender images.
Paper: Understanding Metal Dynamics Between Cancer Cells and Macrophages: Competition or Synergism?. Marina Serra, et al. Front Oncol. 2020;10:646. PMC7203474, Figure 3
Pathway figure: Copper addiction of cancer cells could prevent the pro-inflammatory phenotype of macrophages
